Thromboxane A2 + H2O <=> Thromboxane B2
KEGG reaction R03878

[Equation]
Thromboxane A2 + H2O <=> Thromboxane B2

[Compounds]
- H2O (C00001, H2O)
- Thromboxane A2 (C02198, C20H32O5)
- Thromboxane B2 (C05963, C20H34O6)

[Substrate-product pairs]
- Thromboxane A2 / Thromboxane B2 (RC01013)

[Pathways]
- Arachidonic acid metabolism (map00590)
- Metabolic pathways (map01100)

[Comment]
- non-enzymatic
